MNXR158639: Acetyl Coenzyme A C-Acyltransferase

Reaction: acetyl-CoA + undecanoyl-CoA = CoA + 3-Oxotridecanoyl Coenzyme A
Mass and charge balanced.

The same reaction in each source database:
- BiGG HMR_3189 (Acetyl Coenzyme A C-Acyltransferase): Acetyl-CoA + Undecanoyl Coenzyme A = Coenzyme A + 3-Oxotridecanoyl Coenzyme A
